# C1x-C2x:*-*:C1z+C5x-C2y+C5x; C1z-C2y:O7x-*:C1a+C1x+C1z-C1a+C2x+C1z; O7x-O6a:C1z-*:C7x-C6a
KEGG reaction class RC02996 (atom-type changes at the reaction centre, the different atoms and the matched atoms)

[Substrate-product pairs]
- [(1R)-2,2,3-Trimethyl-5-oxocyclopent-3-enyl]acetate / (-)-5-Oxo-1,2-campholide
- 5-Oxo-1,2-campholide / [(1R)-2,2,3-Trimethyl-5-oxocyclopent-3-enyl]acetate

[Reactions]
- (-)-5-Oxo-1,2-campholide <=> [(1R)-2,2,3-Trimethyl-5-oxocyclopent-3-enyl]acetate (R13091)
- 5-Oxo-1,2-campholide <=> [(1R)-2,2,3-Trimethyl-5-oxocyclopent-3-enyl]acetate (R10022)
